G00010 (cpd30048) in ModelSEED biochemistry

Formed in:
- H2O + G00171 <=> D-Glucose + G00010 (rxn34315)
Consumed in:
- H2O + G00010 <=> D-Glucose + G00011 (rxn34316)